Relations of Homo sapiens ZNF558 in Comparative Toxicogenomics Database, through Pathway Commons
Gene-to-gene relations here were derived automatically, often by joining two papers through a shared chemical. They need not mean that one gene acts on the other.

ZNF558 has its state changed by AQP7 [PMID 11972053, 32406909]; AQP9 [PMID 11972053, 19341753, 32406909]; AS3MT [PMID 28537708, 32406909]; CTSL [PMID 23968587, 32406909]; GSTO1 [PMID 16930657, 32406909]; PNP [PMID 12928150, 19248796, 32406909]; SLCO1B1 [PMID 16479312, 32406909].
ZNF558 is affected by 2,3,7,8-tetrachlorodibenzodioxine [PMID 29704546]; CGP 52608 [PMID 28238834]; CH-223191 [PMID 29704546]; Resveratrol [PMID 23557933]; arsenite(3-) [PMID 32406909]; benzo[a]pyrene [PMID 30157460]; bisphenol A [PMID 31601247]; copper(II) oxide [PMID 22077320]; cyclosporin A [PMID 20106945, 21632981, 25562108, 27989131]; silicon dioxide [PMID 23806026]; sodium arsenite [PMID 34032870]; sunitinib [PMID 31533062]; temozolomide [PMID 31758290].
ZNF558 is in a complex with G3BP1; RORA.